Regulon: MIG2 regulon
Species: Saccharomyces cerevisiae S288c
Database: YEASTRACT+
Systematic name: YGL209W
Product: Mig2p
Targets: 730 genes: 350 with DNA binding evidence, 424 with expression evidence, 44 with both
Sign: positive means that the factor raises the gene's expression

lacZ - wt vs mutant promoter sequence (direct evidence; Grauslund 1999, PMID 10536147). Strain S288c. Condition: Medium 2% glucose. Genes negatively regulated (1):
GUT1

Chip-on-chip (direct evidence; Harbison 2004, PMID 15343339). Strain S288c. Genes bound (6):
RIF1, SHU2, PET100, HIM1, ATP25, NOP4

Chip-on-chip (direct evidence; Harbison 2004, PMID 15343339). Strain S288c. Condition: YPD medium; mid-log phase. Genes bound (17):
HXT15, YDL094C, SRP14, HXT6, DSF1, HXT13, YER134C, NUP159, SPC1, HXT16, TCB3, RIT1, NAM9, EAF7, ATG34, IFM1, YAR009C

ChIP (direct evidence; Lim 2011, PMID 21323640). Strain S288c. Condition: YPGal medium; mid-log phase. Genes bound (1):
GAL1

ChIP (direct evidence; Vega 2016, PMID 26865637). Strain S288c. Condition: grown in YEPD until an OD600 of 0.8 was reached. Afterwards half of the culture was exposed to YEPE for 60 min. Genes negatively regulated (1):
SUC2

EMSA (direct evidence; Lutfiyya 1996, PMID 8756637). Strain S288c. Condition: in vitro. Genes bound (1):
GAL1

ChIP-exo (direct evidence; Rossi 2021, PMID 33692541). Strain BY4741. Condition: YPD medium, 25.C. Genes bound (326):
YAL064W, VID24, SND3, TEF2, ICS2, AMN1, RPS6B, RPS9B, COS111, MAL33, YCR025C, BUD31, SSK22, SOL2, SOR2, HXT15, SSB1, PRR2, RPL35A, SIT4, GPD1, GAL3, SNQ2, ENA5, ENA1,
NRG1, RPS13, RAD55, SED1, AHA1, YAP6, SWM1, MTH1, GIC2, EFT2, PDR15, APT2, SSN2, YHP1, PPN1, GNP1, SMT3, AGE1, API2, SNA2, FIT1, STL1, YEL067C, HPA3, SIT1,
PRB1, GLY1, IES6, UTR2, ANP1, UTR5, HYP2, MIT1, TIR1, ZRG8, YER034W, ARB1, PHM8, SPO73, SER3, RPS8B, LSM5, YER158C, AGP3, AQY3, ZNF1, STE2, BST1, GAT1, MDJ1,
YFL015C, HSP12, FZF1, HXK2, MIG2, CDC55, RPS26A, RCK1, RPL1B, RPS2, RPL28, YGK1, MMS2, RPL7A, PUS2, PYC1, OLE1, RPL30, PMA1, BRP1, EFM5, IMO32, CAX4, YGR050C, ERG25,
YGR067C, ART5, TDH3, YGR210C, ZPR1, SMI1, YAP1802, MPC3, SCW4, RPL8A, WSC4, RPL14B, ERG11, ERC1, HXT4, HXT1, RPL42B, ENO2, RPS4B, YHR210C, IMA3, CSS1, POG1, RHO3, SGA1,
RPL2B, HXT9, IMA5, RPS14B, HSP150, DAS1, URA2, SET4, PAM16, YJL027C, TDH2, EFM3, RPS4A, YJR146W, HMS2, HXT16, SOR1, JEN1, MNN4, PTK1, YKL097C, CWP2, CWP1, TEF4, FBA1,
MMO1, PHD1, YKR041W, UTH1, YKR075C, PTR2, ESL2, PCK1, FLO10, FRE6, TPO1, ISA1, SSA2, PUF3, YEH1, ADE16, RPL15A, PDC1, ERG3, RPL10, AHP1, CCW12, HOG1, SLS1, RRN5,
YLR156W, YLR159W, YLR161W, YLR162W, RPS31, TOP3, THI7, YEF3, RSO55, CTS1, YLR287C, ECM38, EXG1, ATG39, MRPL15, RPP0, FKS1, TAL1, ILV5, BER1, INA1, PUN1, DIF1, CAR2, PHO84,
RPM2, MIN4, YAP1, PLB2, YMR007W, HXT2, BUD22, SOK2, AAC1, NAT4, MOT3, YMR082C, YMR103C, YMR122C, NCW1, GID8, RPS16A, FDO1, NDE1, HSC82, FAA4, FKS3, RPL18B, PCL1, SSB2,
YNL208W, RPS3, RPL42A, CBK1, YNL146W, MFA2, RPL9B, SUN4, SIS1, LST8, HXT17, MAN2, HXT11, HPF1, RPL25, TRM13, RPL18A, SHR5, ZEO1, MHF1, ADH1, YOL085C, PHM7, MAM3, DDR2,
SPE2, TIR2, CIN5, YOR029W, HMS1, YOR062C, RPL3, RGS2, EFT1, ATG40, PDR5, DFR1, ENV9, SRL1, YOR342C, TYE7, PUT4, FRE3, DIP5, GUP2, POC4, RPS6A, RPS9A, LCL1, SKS1,
RMI1, CIT3, HAL1, CSR2, VMA13, RPL43A, YPR064W, ROX1, TEF1, GRS2, NVJ2, RPL11A, GDB1, AQY1, HPA2, CYC3, CDC19, SSA1, EFB1, TFC3, YAT1, RPS8A, YBL044W, ECM13, PRE7,
YBL029C-A, RPL19B, RPL4A, TEC1, PRY1, PRY3, UBX6, TYC1, YCR024C-B, LYS20, YDR524C-B, YGR035W-A, YHR212W-A, YIR018C-A, YLR156C-A, YLR285C-A, GIP2, CMC4, AMK1, YOR032W-A, COA2, YJL047C-A, YLR159C-A, YLR412C-A, NAG1,
YDR524W-C

Northern blot - wt vs TF mutant (indirect evidence; Zhou 2001, PMID 11281938). Strain S288c. Condition: growth in YPD medium to log phase (glucose repression conditions); Δnrg1Δmig1 background. Genes negatively regulated (3):
SUC2, GAL10, GAL1

 (Lodi 2002, PMID 11810259). Strain S288c. Genes regulated, sign not stated (1):
JEN1

Northern blot - wt vs TF mutant (indirect evidence; Harkness 2004, PMID 15514051). Strain S288c. Condition: 5% Glicerol, 01% glucose. Genes positively regulated (1):
APC4

Northern blot - wt vs TF mutant (indirect evidence; Harkness 2004, PMID 15514051). Strain S288c. Condition: YPD medium; mid-log phase. Genes negatively regulated (1):
SUC2

Northern blot - wt vs TF mutant (indirect evidence; Harkness 2004, PMID 15514051). Strain S288c. Condition: YPD medium; mid-log phase. Genes positively regulated (1):
APC9

Microarray analysis - wt vs TF mutant (indirect evidence; Westergaard 2007, PMID 16878332). Strain S288c. Condition: Exponential phase cells cultivated in Verduyn growth medium with 40 g/L glucose. Genes positively regulated (20):
MAL32, MTH1, TIM11, SIT1, HXK1, IMA1, SUC2, COA1, SSL2, PRK1, YJL218W, COX17, YLR294C, HXT2, FIT2, FIT3, RTC6, YPL113C, ATP4, MEL1

lacZ - wt vs TF mutant (indirect evidence; Platara 2006, PMID 17023428). Strain DBY746. Condition: Cells grown in YPD until A660 of 0.5 to 0.7, alkaline stress was provoked by resuspending cells in YPD containing 50 nM TAPS adjusted to pH 8.0 by adding KOH. Genes negatively regulated (1):
ENA1

lacZ - wt vs TF mutant (indirect evidence; Platara 2006, PMID 17023428). Strain DBY746. Condition: Cells grown in YPD until A660 of 0.5 to 0.7, resuspended in YPD medium adjusted to pH 6.3. Genes negatively regulated (1):
ENA1

RT-PCR - wt vs TF mutant (indirect evidence; Kuttykrishnan 2010, PMID 20810924). Strain S288c. Condition: addition of 0,1% glucose to a galactose culture. Genes negatively regulated (1):
HXT4

lacZ - wt vs TF mutant (indirect evidence; Serra-Cardona 2014, PMID 25266663). Strain S288c. Condition: Cells were transformed with the pPHO89-LacZ reporter and exposed to pH 8.0. Genes negatively regulated (1):
PHO89

lacZ - wt vs TF mutant (indirect evidence; Hovsepian 2017, PMID 28468835). Strain BY4741. Condition: Glucose o/n + lactate 2h. Genes negatively regulated (1):
CSR2

RT-PCR - wt vs. TF double mutant (indirect evidence; Mizuno 2020, PMID 32986716). Strain W303. Condition: SD(-N) + 6mM dithiothreitol (DTT), 25.C. Genes negatively regulated (1):
ATG39

RT-PCR - wt vs TF mutant (indirect evidence; Laidlaw 2021, PMID 33443082). Strain BY4742. Condition: YPD medium. Genes negatively regulated (1):
YAP1801

Invertase - wt vs TF overexpression (indirect evidence; Lutfiyya 1996, PMID 8756637). Strain S288c. Condition: YPD medium; mid-log phase. Genes negatively regulated (1):
SUC2

Invertase - wt vs TF mutant (indirect evidence; Lutfiyya 1996, PMID 8756637). Strain S288c. Condition: YPD medium; mid-log phase. Genes negatively regulated (1):
HXT2

lacZ - wt vs TF mutant (indirect evidence; Lutfiyya 1998, PMID 9832517). Strain S288C. Condition: Glucose repression; Exponential phase cells cultivated in YP medium with 4% glucose as carbon source. Genes negatively regulated (1):
MIG1

lacZ - wt vs TF mutant (indirect evidence; Proft 1999, PMID 9858577). Strain S288c. Condition: YPD medium; mid-log phase. Genes negatively regulated (1):
ENA1

Microarray analysis - wt vs TF mutant (indirect evidence; Westholm 2008, PMID 19087243). Strain S288c. Condition: Exponential phase cells growing in YPD (2% glucose). Genes positively regulated (69):
PHO3, YBR099C, FES1, BMT2, ICS2, ENP1, REI1, RSA4, FMP45, PRM7, ARX1, YDR222W, BFR2, HXT3, NPL3, UTP6, IZH1, SSA4, ARI1, MF(ALPHA)2, FMP48, BTN2, COS8, WSC4, HXT1,
RPI1, OPT1, ALB1, SAP185, SAG1, RPA12, TPK3, DHR2, DBP7, TRM2, YLL053C, AQY2, TPO1, SOF1, DRS1, FCF2, FYV7, UTP13, UTP21, INA1, UTP14, UTP15, LAF1, RNT1, UPA2,
FET4, EMW1, KRI1, IPI3, RPC19, AQR1, PSH1, RCL1, TMA46, RGS2, YOR302W, ALD6, RRP9, CUR1, ECM1, MAK16, TOD6, UTP18, HCA4

Microarray analysis - wt vs TF mutant (indirect evidence; Westholm 2008, PMID 19087243). Strain S288c. Condition: Exponential phase cells growing in YPD (2% glucose). Genes negatively regulated (78):
PHO5, HAB1, PHO89, MAL31, MAL32, KIN82, YDL241W, SNF3, GAL3, MLG1, AFR1, ADR1, VHS1, MTH1, EMI2, YEF1, GLC3, SPO73, GPP2, ICL1, UBP9, YER121W, AQY3, ZNF1, CMK1,
GSY1, IGD1, HXK1, RRT6, ARO5, TOS8, NQM1, TDA10, LSC2, MAL11, GUT1, YHI9, DOG2, HXT4, GUT2, PFK26, ATG45, YIR016W, IMA4, YJR115W, JEN1, MBR1, GLG1, UBP11, ATG39,
TMA10, ISF1, YMR103C, YPK2, YMR206W, CAT8, MPF1, ATO2, YNR071C, MAN2, NDJ1, CRC1, GAC1, YOR343C, GAL4, USV1, OYE3, YPL113C, LEE1, HAL1, ICL2, GDB1, YPR196W, PHO11, ECM13,
NTH2, EDS1, GIP2

Microarray analysis - WT vs TF Deletion (indirect evidence; Westholm 2008, PMID 19087243). Strain BY4742. Condition: Grown overnight on YPD with 2% glucose at 30°C, diluted to OD600 = 0.2, and then grown to an OD600 = 1. Genes negatively regulated (59):
MTC4, FIG2, MRX19, SIR2, KCS1, STN1, ENT5, SAS4, REF2, RNH202, GIC2, YDR341C, HXT7, HXT6, PAL1, BCS1, ARH1, PDR15, TRS120, FDC1, YND1, MRX1, TSC11, YER158C, RGD2,
HIS2, MET10, RET2, ROK1, RAD54, PRP31, TEL2, FOL2, OPI1, GPA1, RPN1, YHR033W, RPP1, YHR210C, PAU14, ATG32, MET30, DAL81, MGA2, PAU1, FAR1, HXT2, BNI4, YNL165W, RIA1,
DMA2, POL1, AGA1, HMS1, SAM3, RTG3, FUI1, TEC1, YIL080W

Microarray analysis - WT vs TF Deletion (indirect evidence; Westholm 2008, PMID 19087243). Strain BY4742. Condition: Grown overnight on YPD with 2% glucose at 30°C, diluted to OD600 = 0.2, and then grown to an OD600 = 1. Genes positively regulated (95):
TIR1, PHM8, MIG2, YJL206C, ATG27, SWI3, ERG20, IDS2, TIF2, LCB3, CCT8, SYS1, TES1, OSM1, CCT5, RFC2, HAM1, YJR084W, EMC2, BIR1, GRR1, YUH1, SOR1, COS9, YRA2,
HYM1, LOT5, FAS1, PIR1, GPM1, GFA1, CWP2, VMA5, PSG1, NFU1, CCE1, LAC1, CAP1, RPL14A, GCN3, NAP1, MTD1, OMA1, TVP38, PXL1, SRL3, SNF7, SED5, AAT2, RPL15A,
PDC1, PNP1, RPS30A, GAS2, TAL1, YLR460C, GTR1, RAD10, PRE8, FPR3, YMR027W, CCS1, AIP1, ADE17, EPO1, VPS75, PPN2, PEX17, YNL108C, GPM3, STD1, SYC1, RPS30B, MFM1, AOS1,
FLC2, OAF1, AIM2, ERV46, CDC24, YAL037W, SAW1, FUN26, ATS1, CYS3, CDC15, PAU7, KTD1, YJL068C, RTT101, AIM22, BET4, MAD2, SNR44, SNR55

Microarray analysis - WT vs TF Deletion (indirect evidence; Reimand 2010, PMID 20385592). Strain BY4741; S288C; R1158. Condition: Standard YPD conditions Dataset ewxtracted from The Longhorn Array Database (LAD). Transcription factor gene deletion. Genes negatively regulated (35):
YSA1, RAD16, PHO89, MAL33, BIK1, CYK3, YDR455C, UBC8, RPO41, VAM7, UPF3, BIO2, OPI1, STP2, BIG1, RIX1, YIL092W, SEC6, RPR2, PAU15, VTH2, MCD4, SPO14, DAD2, ENT4,
HXT2, PAH1, YMR254C, YNL040W, AIM39, MF(ALPHA)1, GAL7, CHS3, CHS2, NET1

Microarray analysis - WT vs TF Deletion (indirect evidence; Reimand 2010, PMID 20385592). Strain BY4741; S288C; R1158. Condition: Standard YPD conditions Dataset ewxtracted from The Longhorn Array Database (LAD). Transcription factor gene deletion. Genes positively regulated (71):
ARL1, TYR1, GPX2, ARF1, ARF2, RDI1, PAA1, GRX3, BMH2, YDR209C, HTA1, ADK1, VMA8, ERG28, UBC6, YCK3, FAU1, YFR006W, EMC4, PRE9, YGR137W, CUP1-1, MRPL6, LSM1, ADD66,
CYT2, YNK1, ATP7, ARC19, SND2, HRT3, ICT1, YLR101C, SEC72, YLR294C, CAR2, GIM5, RPS1B, TRM12, GLO1, YPT7, YMR027W, ABF2, HFD1, ORA1, YMR294W-A, GSR1, PRE5, RFA2, MRPS18,
TOS6, MRPL10, NSG2, COG5, HHT2, HHF2, AGA1, CKB2, HIS3, YOR203W, MUM3, MBF1, SNX3, CBP3, HHO1, SWI1, LSP1, POP5, SYN8, HHF1, MRX18
